Possible Homo sapiens genes, matched automatically to the figure's text: RHOA, ICAM1, GAPDH, AR

Caption: (A) Under the condition of high glucose, the overload of NADH and FADH2 produced by the TCA cycle in retinal cells can induce high mitochondrial membrane potential, which makes the ETC stagnate in complex III, and the electrons and protons accepted by CoQ are difficult to transfer to the downstream. At this time, O2 can be used as electron acceptors to generate superoxide. (B) The accumulation of intracellular superoxide can consume NAD+, thus inhibiting the activity of GAPDH and blocking the glycolytic pathway. (C) The polyol pathway of glycolysis is activated, that is, glucose is converted into sorbitol under the action of aldose reductase, and sorbitol can be catalyzed by NAD+ into fructose. Due to the consumption of NAD+, sorbitol accumulates, leading to cell hypertonicity, damaging retinal capillary endothelial cells, and causing microcirculation disorders. (D) The metabolic pathway of hexosamine is activated. The produced glucosamine can lead to the loss of retinal pericytes and the formation of acellular capillaries by inhibiting VEGFR2 and Ang2 in the normal retina. At the same time, the production of UDPGlcNAc increases, promoting the synthesis of O-linked glycoprotein. The latter covalently modifies transcription factor Sp1, activating the expression of glucose-responsive gene Pal-1 in vascular smooth muscle cells, thus promoting the occurrence of DR. (E) The decrease of GAPDH activity leads to the increase of triose phosphate, which can produce DAG and also participate in the formation of various AGEs. DAG can directly activate PKC, increasing the activity of PLA2 and promoting the production of PGE2, thereby inhibiting the activity of Na+/K+ ATPase. PKC itself is associated with increased permeability of retinal vascular endothelial cells, angiogenesis, vasoconstriction, and decreased blood flow. (F) AGEs can interact with RAGE to promote the activation of NF-κB, upregulate the expression of VEGF and ICAM-1, and activate the RhoA/ROCK signaling pathway, thus promoting apoptosis, increasing vascular permeability, causing microcirculation disorders, and inducing angiogenesis in the retina. Abbreviations: NADH, nicotinamide adenine dinucleotide; FADH2, flavine adenine dinucleotide, reduced; TCA cycle, tricarboxylic acid cycle; ETC, electron transfer chain; CoQ, coenzyme Q; NAD+, nicotinamide adenine dinucleotide; VEGFR2, vascular endothelial growth factor receptor 2; Ang2, angiopoietin-2; UDPGlcNAc, uridine diphosphate-N-acetylhexosamine; Pal-1, plasminogen activator inhibitor-1; GAPDH, glyceraldehyde-3-phosphate dehydrogenase; DAG, diacylglycerol; PKC, protein kinase C; PLA2, phospholipase A2; PGE2, prostaglandin E2; AGE, advanced glycation end products; RAGE, receptor for advanced glycation end products; NF-κB, nuclear factor kappa-B; VEGF, vascular endothelial growth factor; ICAM-1, intercellular cell adhesion molecule-1; Cyt c, cytochrome c; G-6-P, glucose-6-phosphate; F-6-P, fructose-6-phosphate. The figure is created with biorender.com (https://biorender.com/, accessed on 2 October 2022).
Paper: Research Progress on Mitochondrial Dysfunction in Diabetic Retinopathy. Yiwei Wu, et al. Antioxidants (Basel). 2022 Nov;11(11):2250. PMC9686704, F1
Pathway figure: Research Progress on Mitochondrial Dysfunction in Diabetic Retinopathy
